SynGO synapse annotation of Efnb3
GO-CAM causal activity model. Organism: Mus musculus.
Rationale: Fig 1 Immunolabeling and confocal imaging of ephrinB3 shows that ephrinB3 is localized to mossy fiber axons and synaptic terminals in hippocampus of mice, specifically ephrin-B3-Beta-galactosidase fusion protein was colocalized with presynaptic marker synapsin 1 in stratum lucidum of CA3. 23/6/2017 Pim - Literal: "triple-immunofluorescent labeling and confocal microscopy confirmed that immunoreactivity for ephrin-B3-β-galactosidase fusion protein (red) was not colocalized with the postsynaptic dendritic marker MAP2 (green) (e, f) but was colocalized with the presynaptic marker synapsin I (green)" - Based on the known transmembrane topology of the protein, the "integral component of ... membrane" term was chosen.. Experimental description: Hippocampal tissue was dissected from postnatal day 1 (PD1) mice

Annotated activities:
1. activity of Efnb3 [confocal microscopy, immunodetection assay: PMID 16571754]
   occurs in: presynaptic membrane (part of hippocampal mossy fiber to CA3 synapse) [PMID 16571754]

Gene products: Efnb3